Organism: Mus musculus
Source: PhosphoSitePlus regulatory sites

Modified sites with a known effect (1):
- T257 phosphorylation: NSYSRYNtISYRKIR | domain Ermin | process: cytoskeletal reorganization | note: spine development | PMID 25456499

Protein: Ermn (ermin, ERM-like protein)
UniProt: Q5EBJ4
